Organisms with evidence: Triticum aestivum, Hordeum vulgare
Source: PlantCyc 17.0

Reaction steps:
1. oxalate + dioxygen + H+ => CO2 + hydrogen peroxide (EC 1.2.3.4)
   enzyme: oxalate oxidase [Hordeum vulgare], encoded by G-12483; evidence: PMID 12228419, 9573603, 10493928. Note: Germin is a hydrogen peroxide generating enzyme the synthesis of which coincides with the onset of growth in germinating wheat embryos (hence the name). The enzyme has been shown to be an oxalate oxidase [PMID 8044704, 8509360] that is involved in the defense against biotic and abiotic stress in plants. Enzyme activity is detected in barley seedling roots during development and in the leaves of mature plants in response to powdery-mildew infection. It has been suggested that the hydrogen peroxide that is produced by the enzyme is used in cell-wall cross-linking, as a fungicide or as a hormone. The protein is included in the superfamily of cupins. The protein forms a homohexameric complex, with a single manganese ion bound to each monomer by ligands similar to those of manganese superoxide dismutase [PMID 10493928, 11062559]. A model of the active site of the holoenzyme has been proposed. The enzyme is used for the clinical detection of oxalate in urine and plasma.

Genes (1): G-12483

This is the pathway oxalate degradation IV

Identifier: PWY-6697
Pathway class: Oxalate Degradation
Expected taxonomic range: Bacteria; Viridiplantae; Fungi
References: PMID 8044704, 16000768, 12049198, 12228419

Summary:
Oxalate is the most oxidized two-carbon compound. It is made in high concentrations by some plants and fungi and can reach high micromolar concentrations in soil. Oxalate is toxic to mammals but is metabolized by many bacteria and plants by various pathways. Oxalate oxidase, an enzyme that catalyzes the oxidative cleavage of oxalate to carbon dioxide with reduction of dioxygen to hydrogen peroxide, is widespread in cereal plants [PMID 12049198, 10861243, 8509360]. The enzyme has also been described in bacteria and fungi [PMID 16000768], although it does not appear to be common in these organisms. Germin is a hydrogen peroxide generating enzyme found in several plant species, including barley (Hordeum vulgare) and wheat (Triticum aestivum), and some fungi. Germin's synthesis coincides with the onset of growth in germinating wheat embryos (hence the name). The enzyme serves as a marker of embryonic development in germinating wheat grains The enzyme has been shown to be an oxalate oxidase [PMID 8044704, 8509360] that is involved in the defense against biotic and abiotic stress in plants [PMID 12049198]. Enzyme activity is detected in barley seedling roots during development and in the leaves of mature plants in response to powdery-mildew infection [PMID 12228419]. The exact nature of the elevated resistance to pathogens is still not clear, but several hypotheses exist [PMID 12049198]: (1) generation of microcidal concentrations of hydrogen peroxide (2) elicitation of hypersensitive cell death at lower concentrations of hydrogen peroxide (3) formation of effective barriers against predator penetration by the hydrogen-peroxide-mediated lignification of cell walls (4) destruction of oxalate, which is an inhibitor of the hypersensitive response, a strategy employed byubiquitous predator organisms such as Sclerotinia sclerotiorum, which secretes high concentrations of oxalate as a toxin.
